EC 1.5.1.36, flavin reductase (NADH) (SABIO-RK enzyme)
Other names: flavin:NAD+ oxidoreductase; NADH-dependent flavin reductase; flavin:NADH oxidoreductase
Class: Oxidoreductases > Acting on the CH-NH group of donors > With NAD(+) or NADP(+) as acceptor

Reactions measured:
- NAD+ + Reduced FMN <-> NADH + H+ + Riboflavin-5-phosphate
- NADH + H+ + FAD <-> NAD+ + FADH2
- Riboflavin-5-phosphate + apo-C1_hpah <-> Enzyme-FMN complex
- FAD + apo-C1_hpah <-> Enzyme-FAD complex